Pathway figure: GM-CSF Regulates a PU.1-Dependent Transcriptional Program Determining the Pulmonary Response to LPS
Paper: GM-CSF Regulates a PU.1-Dependent Transcriptional Program Determining the Pulmonary Response to LPS. Pierre-Yves Berclaz, et al. Am J Respir Cell Mol Biol. 2007 Jan;36(1):114-121. PMC1899305, F7
Text mining of the figure suggests these Homo sapiens genes: CD14, TIRAP, MAL, MYD88, IRAK1, TRAF6, TOLLIP
Text mining of the figure suggests these Mus musculus genes: Cd14, Tirap, Mal, Myd88, Traf6, Tollip

Caption: Proposed mechanism by which GM-CSF regulates AM-mediated proinflammatory cytokine signaling and neutrophil recruitment upon exposure to Pseudomonas LPS. GM-CSF receptor binding stimulates increased levels of the transcription factor, PU.1, in AMs (see Ref. 6). In turn, PU.1 stimulates expression of TLR-4 signaling pathway components (arrows). Expression of other TLR-4 components in alveolar macrophages is unaffected by GM-CSF or PU.1 (unmarked).
